Relations of Homo sapiens NSMCE4A in Comparative Toxicogenomics Database, through Pathway Commons
Gene-to-gene relations here were derived automatically, often by joining two papers through a shared chemical. They need not mean that one gene acts on the other.

NSMCE4A has its state changed by AQP7 [PMID 11972053, 32406909]; AQP9 [PMID 11972053, 19341753, 32406909]; AS3MT [PMID 28537708, 32406909]; CTSL [PMID 23968587, 32406909]; GSTO1 [PMID 16930657, 32406909]; PNP [PMID 12928150, 19248796, 32406909]; SLCO1B1 [PMID 16479312, 32406909].
NSMCE4A is affected by (-)-demecolcine [PMID 23649840]; (-)-epigallocatechin 3-gallate [PMID 22079256]; 2,3,7,8-tetrachlorodibenzodioxine [PMID 22574217]; FR900359 [PMID 37730182]; Glyphosate [PMID 35377194]; N,N,N',N'-tetrakis(2-pyridylmethyl)ethylenediamine [PMID 12756304]; Resveratrol [PMID 23557933]; Vincristine [PMID 23649840]; acrylamide [PMID 32763439]; all-trans-retinoic acid [PMID 33167477]; aristolochic acid A [PMID 33212167]; arsenite(3-) [PMID 32406909]; atrazine [PMID 22378314]; benzo[a]pyrene [PMID 27901495]; benzo[a]pyrene diol epoxide I [PMID 19150397, 20382639]; bisphenol A [PMID 29275510, 34947998]; carbamazepine [PMID 25979313]; cobalt dichloride [PMID 19376846]; copper(II) sulfate [PMID 19549813]; cyclosporin A [PMID 25562108]; formaldehyde [PMID 20655997]; ivermectin [PMID 32959892]; lead(0) [PMID 28903495]; menadione [PMID 20044591]; methylmercury chloride [PMID 23458150, 28001369].
NSMCE4A is affected by paracetamol [PMID 21420995]; potassium chromate [PMID 22079256]; sunitinib [PMID 31533062]; urethane [PMID 28818685]; valproic acid [PMID 23179753, 27188386, 28001369].
NSMCE4A is in a complex with G3BP1.